Illustration of proposed effects of the phosphoinositide 3‐kinase (PI3K) pathway inhibition on the heart in the setting of anthracycline cancer therapy
PI3Kα Pathway Inhibition With Doxorubicin Treatment Results in Distinct Biventricular Atrophy and Remodeling With Right Ventricular Dysfunction. Brent A. McLean, et al. J Am Heart Assoc. 2019 May 7;8(9):e010961. PMC6512135, F7

Illustration of proposed effects of the phosphoinositide 3‐kinase (PI3K) pathway inhibition on the heart in the setting of anthracycline cancer therapy. PI3K pathway inhibition, a central pathway downstream of receptor tyrosine kinases (RTKs), such as HER2 (Human Epidermal Growth Factor Receptor 2), promotes biventricular remodeling with reduced left ventricular (LV) mass and right ventricular (RV) dilation and reduced ejection fraction (EF) in the setting of chemotherapy involving wasting syndrome (cachexia), MAPK (p38 mitogen‐activated protein kinase) activation, and oxidation‐reduction stress. LA indicates left atrium; MAPK, mitogen‐activated protein kinase; PA, pulmonary artery; RA, right atrium.
